Protomycinolide IV (cpd11326) in ModelSEED biochemistry

formula C21H32O4, charge 0, mass 348.0; SMILES CC[C@H]1OC(=O)/C=C/[C@H](C)[C@@H](O)[C@@H](C)C[C@@H](C)C(=O)/C=C/C=C/[C@@H]1C; InChIKey OKKXFUWPZCKUST-BLBACJNTSA-N

KEGG C15685; MetaCyc CPD-15934

Formed in:
- 7 NADPH + 15 H+ + 3 Malonyl-CoA => 4 H2O + 7 NADP + 8 CoA + 8 CO2 + Protomycinolide IV (rxn45646)
Consumed in:
- dTDP-alpha-D-desosamine + Protomycinolide IV <=> H+ + dTDP + Mycinamicin VIII (rxn43802)